SNT2
Saccharomyces cerevisiae S288C, Gene Ontology annotations (SGD)

Regulator gene: S000003099, DNA-binding E3 ubiquitin-protein ligase SNT2

Targets (2):
- HHF1 (S000000213), histone H4: target of ubiquitin protein ligase activity, direct assay, PMID 22570702
- HHF2 (S000004975), histone H4: target of ubiquitin protein ligase activity, direct assay, PMID 22570702
